SATB2-AS1 (Homo sapiens): relations recorded in Comparative Toxicogenomics Database

SATB2-AS1 is affected by benzo[a]pyrene [PMID 27901495]; valproic acid [PMID 24935251, 26272509].